Organism: Pseudomonas aeruginosa PAO1
Location: Cytoplasmic Membrane
General function: transport, choline catabolic process, choline catabolic process
Specific function: transporter activity, amine transmembrane transporter activity, choline binding, glycine betaine-transporting ATPase activity

Protein: BetT1 (betT1, PA5375)